Relations of Homo sapiens OR5T1 in Comparative Toxicogenomics Database, through Pathway Commons

OR5T1 is affected by benzo[a]pyrene [PMID 27901495]; fulvestrant [PMID 31601247].